Reaction: 2 an apo-methylmalonyl-CoA mutase + 2 ATP + a reduced flavin + 2 cob(II)alamin-[CblC-CblD complex] = 2 a [cyanocobalamin reductase CblC] + 2 a [cobalamin trafficking protein CblD] + 2 triphosphate + an oxidized flavin + 2 adenosylcobalamin-[methylmalonyl-CoA mutase]
Not balanced or not checked.

The same reaction in each source database:
- MetaCyc: 2 ATP + 2 cob(II)alamin-[CblC-CblD complex] + a [reduced flavoprotein] + 2 an apo-methylmalonyl-CoA mutase + 2 H+ => 2 adenosylcobalamin-[methylmalonyl-CoA mutase] + 2 triphosphate + an [oxidized flavoprotein] + 2 a [cyanocobalamin reductase CblC] + 2 a [cobalamin trafficking protein CblD]

Names: corrinoid adenosyltransferase
EC numbers: 2.5.1.17 (corrinoid adenosyltransferase)
Source identifiers: MetaCyc RXN-19369
MetaNetX MNXR164297
